Spermine
Dicentrarchus labrax, Comparative Toxicogenomics Database, MeSH D013096

Effects on cell and tissue processes:
- Cardiolipins promotes the reaction [Spermine results in decreased membrane lipid catabolic process], in Mitochondria, Liver (PMID 2758801)
- Spermine results in decreased membrane lipid catabolic process, in Liver (PMID 2758801)
